Slc34a1: innate immunity interactions
Curated in InnateDB. Organism: Mus musculus.

- Slc34a1 interacts with Gabarap (physical association). pull down, epithelial cell, embryonic kidney cell line, PMID 19225049; anti tag coimmunoprecipitation, epithelial cell, embryonic kidney cell line, PMID 19225049